Left side:
- xanthine [9H-xanthine] (outside): CHEBI:17712; formula C5H4N4O2, charge 0; SMILES O=c1[nH]c(=O)c2nc[nH]c2[nH]1
Right side:
- xanthine [9H-xanthine] (inside): CHEBI:17712; formula C5H4N4O2, charge 0; SMILES O=c1[nH]c(=O)c2nc[nH]c2[nH]1
Reaction SMILES (left to right): O=C1NC(=O)C2=C(NC=N2)N1>>O=C1NC(=O)C2=C(NC=N2)N1
Status: approved, transport across a membrane, chemically balanced.

Enzymes curated in Swiss-Prot (4 proteins, 4 organisms):
- Plasmodium falciparum (isolate 3D7): NT1, Nucleoside transporter 1 (Q8IDM6; experimental; PMID:18639591)
- Trypanosoma brucei brucei (strain 927/4 GUTat10.1): Tb11.02.1100, Nucleobase transporter 8.1 (Q386F1; experimental; PMID:12946846)
- Plasmodium berghei (strain Anka): NT1, Nucleoside transporter 1 (A0A509AYF4; by similarity)
- Plasmodium vivax (strain Salvador I): NT1, Nucleoside transporter 1 (A5K8B0; by similarity)

Literature: PMID:18639591

These participants make up RHEA:76643: xanthine(out) = xanthine(in)
Cross-references: MetaCyc TRANS-RXN0-561
